Curated chemical-gene interactions, Comparative Toxicogenomics Database
Organism: organism not stated

The compound results in decreased activity of protein:
- ACHE (PMID 21251949)

Compound: Azinphosmethyl (MeSH D001387)
